IFIH1 (interferon induced with helicase C domain 1)
Signalling relations curated in SPIKE. Organism: Homo sapiens.

Upstream: ISGF3 activates (+) IFIH1 by transcription regulation
Upstream: TRIM25 activates (+) IFIH1 by ubiquitination [Chau 2008, PMID 18353649]
Downstream: IFIH1 activates (+) MAVS by physical interaction [Kawai 2006, PMID 16410796]